Organism: Shewanella pealeana (strain ATCC 700345 / ANG-SQ1)

Member: Cysteine desulfurase IscS, gene iscS (Spea_1488), UniProt A8H2M6, EC 2.8.1.7
  (sulfur carrier)-H + L-cysteine = (sulfur carrier)-SH + L-alanine [RHEA:43892]
  Cofactors: pyridoxal 5'-phosphate
  Location: Cytoplasm
  Evidence for the pathway: by sequence model

Pathway: iron-sulfur cluster biosynthesis (cofactor biosynthesis) in Shewanella pealeana (strain ATCC 700345 / ANG-SQ1).
